Pathway: glycine biosynthesis
Organism: Bacillus thuringiensis (strain Al Hakam)

Class: Amino-acid biosynthesis

Sub-pathway: glycine from L-serine
Step 1 of 1: Serine hydroxymethyltransferase, gene glyA (BALH_4816), UniProt A0RLA3, EC 2.1.2.1
  (6R)-5,10-methylene-5,6,7,8-tetrahydrofolate + glycine + H2O = (6S)-5,6,7,8-tetrahydrofolate + L-serine [RHEA:15481]
  Cofactors: pyridoxal 5'-phosphate
  Location: Cytoplasm
  Evidence for the pathway: by sequence model
